Reaction: diphosphate (MNXM11) + (+)-hedycaryol (MNXM1372358) = (2E,6E)-farnesyl diphosphate (MNXM1363833) + H2O (WATER)
Mass and charge balanced.
Compounds:
- diphosphate (MNXM11; chebi:33019), HO7P2, charge -3, SMILES [H]OP(=O)([O-])OP(=O)([O-])[O-]
- (+)-hedycaryol (MNXM1372358; seedM:cpd34909), C15H26O, charge 0, SMILES C/C1=C/CC/C(C)=C/C[C@@H](C(C)(C)O)CC1
- (2E,6E)-farnesyl diphosphate (MNXM1363833; chebi:175763), C15H25O7P2, charge -3, SMILES CC(C)=CCC/C(C)=C/CC/C(C)=C/COP(=O)([O-])OP(=O)([O-])[O-]
- H2O (WATER; mnx:WATER), H2O, charge 0, SMILES [H]O[H]

The same reaction in each source database:
- ModelSEED: H2O + Farnesyldiphosphate = PPi + H+ + (+)-hedycaryol

Names: (2E,6E)-hedycaryol synthase
EC numbers: 4.2.3.174 ((2E,6E)-hedycaryol synthase)
Source identifiers: ModelSEED rxn41014
MetaNetX MNXR198418
